Pathway figure: Indolizine-Based Scaffolds as Efficient and Versatile Tools: Application to the Synthesis of Biotin-Tagged Antiangiogenic Drugs
Paper: Indolizine-Based Scaffolds as Efficient and Versatile Tools: Application to the Synthesis of Biotin-Tagged Antiangiogenic Drugs. Marie Arvin-Berod, et al. ACS Omega. 2017 Dec 31;2(12):9221-9230. PMC6044919, SF3

Caption: . Synthetic Pathway for the Biotin-Tagged Compounds.
